Automatic matches of the figure's words to Homo sapiens gene names (unchecked): RAD51, MGMT, ATF4

Caption: TMZ activates the DNA damage response pathway due to the generation of DNA double strand breaks. If the breaks are repaired, the cells survive; if not, cells undergo apoptosis. JLK1486 induces ER stress. If ER stress is resolved, cells survive; if not, cells undergo apoptosis through ATF4 mediated up-regulation of CHOP. TMZ+2 μM JLK1486 treatment prolongs ER stress, activates the DNA damage response, and causes unresolved DNA DSBs that result in apoptosis due to decreased RDA51 levels, possibly mediated by ER stress induced ATF4 expression. GBM cells generate resistance to TMZ through several mechanisms, including increased expression of methyl guanine methyl transferase (MGMT), which removes alkyl groups from O6 guanine residues, and mutations of the mismatch repair (MMR) system, allowing aberrant cells to enter and complete the cell cycle.
Paper: ER stress in temozolomide-treated glioblastomas interferes with DNA repair and induces apoptosis. Jessica L. Weatherbee, et al. Oncotarget. 2016 Jul 12;7(28):43820-43834. PMC5190062, F8
Pathway figure: ER stress in temozolomide-treated glioblastomas interferes with DNA repair and induces apoptosis
